Possible Homo sapiens genes, matched automatically to the figure's text: SLC7A11, GLS, IFNG, GPX4
Possible Mus musculus genes, matched automatically to the figure's text: Slc7a11, Gls, Ifng, Gpx4

Caption: Functional and pharmacological roles of SLC7A11 in cancer: The function of SLC7A11 in cancer can be divided into four aspects: antioxidant function, ferroptosis, nutrient dependency, and tumour microenvironment. SLC7A11, as a cystine/glutamate antiporter, imports cystine and mediates the export of glutamate at a ratio of 1:1. Cysteine is also formed by methionine through trans-sulphuration. Cysteine synthesises glutathione with glutamate and glycine, and participates in oxidative-stress-related processes, such as ferroptosis, apoptosis, autophagy, mitochondrial dysfunction, ER stress, DNA damage, and drug resistance. SLC7A11 is involved in disulphide stress and anaplerosis to make tumour cells become nutrient dependent. Disulphide stress: the cystine transported by SLC7A11 is reduced to cysteine under the action of NADPH, most of which is produced by the pentose phosphate pathway. Anaplerosis: Extracellular glutamine is taken up into the cells and converted to glutamate by GLS. Glutamate is converted into α-KG under GDH, and participates in the TCA cycle and oxidative phosphorylation. The amount of cysteine and glutamate in the tumour microenvironment could affect the survival, proliferation, activation, and function of various immune cells, such as T cells, Treg cells, MDSCs, and DC cells. Moreover, cytokines released by immune cells could affect the expression and function of SLC7A11 in tumour cells. SLC7A11 might be related ro the CAFs or vascular remodelling. ASCT2: alanine–serine–cysteine transporter 2; CAFs: cancer-associated fibroblasts; DC cell: dendritic cell; ER stress: endoplasmic reticulum stress; GDH: glutamate dehydrogenase; Gln: glutamine; GLS: glutaminase; Glu: glutamate; GLUT1: glucose transporter type 1; Gly: glycine; GPX4: glutathione peroxidase 4; GR: glutathione reductase; GSH: reduced glutathione; GSSG: oxidised glutathione disulphide; IFN-γ: interferon γ; LAT1: L-type amino acid transporter 1; LOH: lipid alcohol; LOOH: lipid hydroperoxide; MDSCs: myeloid-derived suppressor cells; Met: methionine; NADP+: oxidised nicotinamide adenine dinucleotide phosphate; NADPH: reduced nicotinamide adenine dinucleotide phosphate; OXPHOS: oxidative phosphorylation; P-gp: P-glycoprotein; PPP: pentose phosphate pathway; ROS: reactive oxygen species; SLC7A11: solute carrier family 7 member 11; TCA cycle: tricarboxylic acid cycle; Treg cell: regulatory T cell; α-KG: α-ketoglutarate.
Paper: The Role of SLC7A11 in Cancer: Friend or Foe?. Sijia Li, et al. Cancers (Basel). 2022 Jul;14(13):3059. PMC9264807, F1
Pathway figure: SLC7A11 in Cancer: Friend or Foe?
